Plant Extracts
Sus scrofa, Comparative Toxicogenomics Database, MeSH D010936

Interactions in context:
- Plant Extracts inhibits the reaction [Dietary Fats results in increased expression of FABP4 mRNA] (PMID 21852083)

Effects on cell and tissue processes:
- Plant Extracts results in decreased positive regulation of elastin catabolic process (PMID 28389280)
